Caption: A simple schema showed how metformin affected the growth of AR-negative prostate cancer cells
Paper: Metformin exerts anti-AR-negative prostate cancer activity via AMPK/autophagy signaling pathway. Chunyang Chen, et al. Cancer Cell Int. 2021;21:404. PMC8369631, F7
Pathway figure: Metformin exerts anti-AR-negative prostate cancer activity via AMPK/autophagy signaling pathway
